ferulinolol
Cavia, Comparative Toxicogenomics Database, MeSH C112517

Interactions in context:
- ferulinolol binds to and results in decreased activity of ADRB1 protein (PMID 9593075)
- ferulinolol binds to and results in increased activity of ADRB2 protein (PMID 9593075)
